MNXR193127: reaction in the MetaNetX namespace

Reaction: NADH (MNXM10) + putrescine (MNXM118) + H(+) (MNXM1) + 4-aminobutanal (MNXM422) = sym-homospermidine (MNXM1778) + NAD(+) (MNXM8) + H2O (WATER)
Mass and charge balanced.
Compounds:
- NADH (MNXM10; chebi:57945), C21H27N7O14P2, charge -2, SMILES NC(=O)C1=CN([C@@H]2O[C@H](COP(=O)([O-])OP(=O)([O-])OC[C@H]3O[C@@H](N4C=NC5=C4N=CN=C5N)[C@H](O)[C@@H]3O)[C@@H](O)[C@H]2O)C=CC1
- putrescine (MNXM118; chebi:326268), C4H14N2, charge 2, SMILES [NH3+]CCCC[NH3+]
- H(+) (MNXM1; mnx:PROTON), H, charge 1, SMILES [H+]
- 4-aminobutanal (MNXM422; chebi:58264), C4H10NO, charge 1, SMILES [NH3+]CCCC=O
- sym-homospermidine (MNXM1778; chebi:57811), C8H24N3, charge 3, SMILES [NH3+]CCCC[NH2+]CCCC[NH3+]
- NAD(+) (MNXM8; chebi:57540), C21H26N7O14P2, charge -1, SMILES NC(=O)C1=CC=C[N+]([C@@H]2O[C@H](COP(=O)([O-])OP(=O)([O-])OC[C@H]3O[C@@H](N4C=NC5=C4N=CN=C5N)[C@H](O)[C@@H]3O)[C@@H](O)[C@H]2O)=C1
- H2O (WATER; mnx:WATER), H2O, charge 0, SMILES [H]O[H]

The same reaction in each source database:
- MetaCyc RXN-21434: 4-aminobutanal + putrescine + NADH + H+ => sym-homospermidine + H2O + NAD+
